A KEGG ortholog group

## Reactions catalysed
  ATP + 3-O-[N-Acetyl-beta-D-galactosaminyl-(1->3)-N-acetyl-beta-D-glucosaminyl-(1->4)-alpha-D-mannosyl]-L-threonyl-[protein] <=> ADP + 3-O-[N-Acetyl-beta-D-galactosaminyl-(1->3)-N-acetyl-beta-D-glucosaminyl-(1->4)-alpha-D-(6-phospho)mannosyl]-L-threonyl-[protein] (R11400)
  O-mannose core M3 + ATP <=> Phospho-core M3 + ADP (R12293)

## Pathways
  Mannose type O-glycan biosynthesis (map00515)
  Metabolic pathways (map01100)

## Modules
  O-glycan biosynthesis, mannose type (core M3) (M00872)

## Diseases
  Muscular dystrophy-dystroglycanopathy type A (H00120)
  Muscular dystrophy-dystroglycanopathy type C (H01959)
  Muscular dystrophy-dystroglycanopathy (H02307)

## Functional classification
  KEGG Orthology (KO) > Brite Hierarchies > Protein families: metabolism > Protein kinases
  Enzymes > 2. Transferases > 2.7  Transferring phosphorus-containing groups > 2.7.1  Phosphotransferases with an alcohol group as acceptor > 2.7.1.183  this ortholog
  Protein kinases > Serine/threonine kinases: Other > Other

The ortholog described above: glycoprotein-mannosyl O6-kinase
KEGG ortholog K17547
Symbol: SGK196
EC: 2.7.1.183

## Genes in model organisms
  Homo sapiens (human): POMK
  Mus musculus (house mouse): Pomk
  Rattus norvegicus (rat): Pomk
  Danio rerio (zebrafish): pomk

## References
  Yoshida-Moriguchi T et al. SGK196 is a glycosylation-specific O-mannose kinase required for dystroglycan function. Science 341:896-9 (2013) doi:10.1126/science.1239951
